Amikacin
Homo sapiens, Comparative Toxicogenomics Database, MeSH D000583

Amikacin results in decreased expression of mRNA:
- CXCL8, IL1A, IL1B, IL24, PTGS2, SLC7A11 (PMID 32816093)

Amikacin results in decreased activity of protein:
- CAT, TYR (PMID 23416261)

Amikacin results in increased expression of mRNA:
- PID1, SLPI (PMID 32816093)

Amikacin results in increased activity of protein:
- CASR (PMID 19884751)

Amikacin results in increased expression of protein:
- SMN2 (PMID 19150990)
